Text mining of the figure suggests these Homo sapiens genes: BCR, CD40, LTBR, TRAF3, TRAF2, BIRC3, BTK, DEL13Q14, FBXW7, RELB, PLCG2, ATM

Caption: Biological pathways involved in chronic lymphocytic leukemia (CLL) pathogenesis and harboring therapeutic implications. (i) Venetoclax (in red) binds and inhibits the BCL2 anti-apoptotic protein, which is frequently impaired by a variety of molecular mechanisms (e.g., del13q14), thus restoring the apoptosis in CLL cells. (ii) Bruton’s tyrosine kinase (BTK), a pivotal kinase located downstream to the BCR pathway, can be targeted by BTK inhibitors such as ibrutinib (in red). (iii) The activation of the non-canonical NF-κB pathway contributes to cell survival and progression. (iv) Notch homolog 1 (NOTCH1) mutations disrupt the PEST domain (in orange) of the NOTCH intracellular domain (NICD), leading to constitutive transcription of target genes promoting survival and proliferation. (v) The nuclear TP53 and Ataxia telangiectasia mutated (ATM) proteins are involved in the DNA damage response pathway.
Paper: Precision Medicine Management of Chronic Lymphocytic Leukemia. Riccardo Moia, et al. Cancers (Basel). 2020 Mar;12(3):642. PMC7139574, F1
Pathway figure: Biological pathways involved in chronic lymphocytic leukemia (CLL) pathogenesis and harboring therapeutic implications
